3-O-methyldopa (Homo sapiens): relations recorded in Recon X
The pairs below are inferred automatically from reactions and complexes. Any citations are for those, not for the pair itself.

3-O-methyldopa is produced from L-dopa [PMID 12075857]; S-adenosyl-L-methionine [PMID 12075857].